Operon: ygaZH
Species: Escherichia coli K-12 MG1655
Database: RegulonDB 14.5
Location: 2809617-2810679, forward strand
Promoter sequences: the transcription start is the capital letter

Genes in order:
1. ygaZ (b2682): L-valine exporter, YgaZ component
2. ygaH (b2683): L-valine exporter, YgaH component

Transcription units:
- ygaZ, ygaH. Weak evidence.
